# programmed cell death 1 (CD279)
Class: protein
Family: CD molecules; Other immune checkpoint proteins
Genes: human PDCD1; mouse Pdcd1; rat Pdcd1

Ligands:
1. Endogenous: programmed cell death 1 ligand 1 [CD274] (binding, selective; human)
2. Approved drug: cadonilimab (antibody, binding; pEC50 10.3; human; PMID 36872527)
3. Approved drug: cemiplimab (antibody, binding, selective; pKd 8.2; human; PMID 28265006)
4. Approved drug: cemiplimab (antibody, binding, selective; pKd 9.2; human; PMID 28265006)
5. Approved drug: cemiplimab (antibody, binding; pKd 9.3; monkey; PMID 28265006)
6. Approved drug: cemiplimab (antibody, binding; pKd 8.1; monkey; PMID 28265006)
7. Approved drug: dostarlimab (antibody, binding; human; PMID 33001143)
8. Approved drug: enlonstobart (antibody, binding; human)
9. Approved drug: finotonlimab (antibody, binding, selective; pKd 10.2; human; PMID 40143171)
10. Approved drug: iparomlimab (antibody, binding, selective; human)
11. Approved drug: ivonescimab (antibody, binding; human)
12. Approved drug: nivolumab (antibody, binding, selective; pKd 9.1; human; PMID 21154117, 23302904)
13. Approved drug: nivolumab (antibody, binding; pEC50 9.4; monkey; PMID 32106752)
14. Approved drug: nivolumab (antibody, binding, selective; pEC50 10.3; human; PMID 32106752)
15. Approved drug: pembrolizumab (antibody, binding, selective; pKd 10.0; human)
16. Approved drug: pembrolizumab (antibody, binding, selective; pKd 8.1; human; PMID 34972111)
17. Approved drug: penpulimab (antibody, binding; pKd 10.2; human; PMID 35833116)
18. Approved drug: pucolentimab (antibody, binding, selective; pKd 10.1; human; PMID 32106752)
19. Approved drug: pucolentimab (antibody, binding, selective; pEC50 10.2; human; PMID 32106752)
20. Approved drug: retifanlimab (antibody, binding; pKd 8.3; monkey)
21. Approved drug: retifanlimab (antibody, binding; pKd 8.8; human)
22. Approved drug: serplulimab (antibody, antagonist, selective; pIC50 8.2; human; PMID 34972111)
23. Approved drug: serplulimab (antibody, antagonist, selective; pIC50 8.4; human; PMID 34972111)
24. Approved drug: serplulimab (antibody, binding, selective; pKd 8.6; human; PMID 34972111)
25. Approved drug: serplulimab (antibody, binding, selective; pKd 8.4; human; PMID 34972111)
26. Approved drug: sintilimab (antibody, binding; pKd 9.6; human)
27. Approved drug: sintilimab (antibody, binding; pKd 9.4; monkey)
28. Approved drug: tislelizumab (antibody, binding, selective; pKd 9.8; human)
29. Approved drug: toripalimab (antibody, binding; pKd 8.7; human; PMID 28317872)
30. Approved drug: toripalimab (antibody, binding; pEC50 7.7; human; PMID 28317872)
31. Approved drug: toripalimab (antibody, binding; pKi 8.9; monkey; PMID 28317872)
32. Approved drug: zimberelimab (antibody, binding; pKd 10.8; human; PMID 34604074)
33. balstilimab (antibody, binding, selective; human)
34. lorigerlimab (antibody, binding, selective; pEC50 9.4; human; PMID 33377134)
35. prolgolimab (antibody, binding; pKd 9.7; human)
36. prolgolimab (antibody, binding; pKd 12.0; monkey)
37. rosnilimab (antibody, agonist; pIC50 6.3; human)
38. rosnilimab (antibody, agonist; pKd 6.6; monkey)
39. rosnilimab (antibody, agonist; pKd 10.3; human)
40. spartalizumab (antibody, binding, selective; pKd 9.7; human)
41. AUNP-12 (inhibitor, binding; pEC50 9.1; human)
42. lumipodlin (inhibitor, binding; pIC50 9.2; human)